Left side:
- UTP [UTP(4−)] (outside): CHEBI:46398; formula C9H11N2O15P3, charge -4; SMILES O=c1ccn([C@@H]2O[C@H](COP(=O)([O-])OP(=O)([O-])OP(=O)([O-])[O-])[C@@H](O)[C@H]2O)c(=O)[nH]1
- ATP [ATP(4−)] (inside): CHEBI:30616; formula C10H12N5O13P3, charge -4; SMILES Nc1ncnc2c1ncn2[C@@H]1O[C@H](COP(=O)([O-])OP(=O)([O-])OP(=O)([O-])[O-])[C@@H](O)[C@H]1O
Right side:
- UTP [UTP(4−)] (inside): CHEBI:46398; formula C9H11N2O15P3, charge -4; SMILES O=c1ccn([C@@H]2O[C@H](COP(=O)([O-])OP(=O)([O-])OP(=O)([O-])[O-])[C@@H](O)[C@H]2O)c(=O)[nH]1
- ATP [ATP(4−)] (outside): CHEBI:30616; formula C10H12N5O13P3, charge -4; SMILES Nc1ncnc2c1ncn2[C@@H]1O[C@H](COP(=O)([O-])OP(=O)([O-])OP(=O)([O-])[O-])[C@@H](O)[C@H]1O
Reaction SMILES (left to right): O=C1C=CN([C@@H]2O[C@H](COP(=O)([O-])OP(=O)([O-])OP(=O)([O-])[O-])[C@@H](O)[C@H]2O)C(=O)N1.NC1=NC=NC2=C1N=CN2[C@@H]1O[C@H](COP(=O)([O-])OP(=O)([O-])OP(=O)([O-])[O-])[C@@H](O)[C@H]1O>>O=C1C=CN([C@@H]2O[C@H](COP(=O)([O-])OP(=O)([O-])OP(=O)([O-])[O-])[C@@H](O)[C@H]2O)C(=O)N1.NC1=NC=NC2=C1N=CN2[C@@H]1O[C@H](COP(=O)([O-])OP(=O)([O-])OP(=O)([O-])[O-])[C@@H](O)[C@H]1O
Status: approved, transport across a membrane, chemically balanced.

Enzymes curated in Swiss-Prot (4 proteins, 4 organisms):
- Homo sapiens (Human): SLC35B1, Solute carrier family 35 member B1 (P78383; physiological direction left-to-right; experimental; PMID:35041824)
- Bos taurus (Bovine): SLC35B1, Solute carrier family 35 member B1 (Q8MII5; physiological direction left-to-right; by similarity)
- Mus musculus (Mouse): Slc35b1, Solute carrier family 35 member B1 (P97858; physiological direction left-to-right; by similarity)
- Rattus norvegicus (Rat): Slc35b1, Solute carrier family 35 member B1 (Q6V7K3; physiological direction left-to-right; by similarity)

Literature: PMID:35041824

These participants make up RHEA:73711: UTP(out) + ATP(in) = UTP(in) + ATP(out)
